Selenoamino acid metabolism in Pseudomonas aeruginosa UCBPP-PA14
Subsystem of Pseudomonas aeruginosa UCBPP-PA14 (BioModels MODEL2106110001), a genome-scale metabolic model of Pseudomonas aeruginosa UCBPP-PA14. It holds 1 reaction and 1 gene.

- H2O + ATP + Selenide <=> Phosphate + AMP + 2 H+ + Selenophosphate in the cytosol. Selenophosphate synthase (EC 2.7.9.3), encoded by selD.